MetaCyc pathway: ent -kaurene biosynthesis II

2 reactions in ModelSEED biochemistry, ordered through shared intermediates.

1. rxn22132 | RXN-11778.c | Geranylgeranyl diphosphate <=> PPi + ent-Kaurene
2. rxn22133 | RXN-11779.c | H2O + Geranylgeranyl diphosphate <=> PPi + Phyllocladan-16alpha-ol

Classes: Gibberellin and Gibberellin Precursor Biosynthesis; Diterpenoid Biosynthesis; Plant Hormone Biosynthesis; Hormone Biosynthesis; Terpenoid Biosynthesis; Secondary Metabolite Biosynthesis